RPE1 (SGD:S000003657)
Organism: Saccharomyces cerevisiae S288C
Type: Gene Ontology causal activity model

Annotated activities:
- RPE1 has D-ribulose-phosphate 3-epimerase activity [mutant phenotype: PMID 8929392]
- RPE1 acts in pentose-phosphate shunt [mutant phenotype: PMID 8929392]
- RPE1 has zinc ion binding [automatically integrated combinatorial: PMID 30358795]
Other statements:
- RPE1 (located in cytosol) [author statement supported by traceable reference: PMID 11298766]